YesM-YesN two-component regulatory system
KEGG module M00519
Type: Functional set Pathway ko02020 Brite ko02022 Reference module
This entry has been withdrawn from the current release.

Required orthologs, block by block:
(1) two-component system, sensor histidine kinase YesM (yesM, K07718)
(2) two-component system, response regulator YesN (yesN, K07720)

Logical definition:
K07718 K07720
